MNXR173567: R08586

Reaction: chorismate = futalosine
Not balanced or not checked.
Compounds:
- chorismate (MNXM337; chebi:29748), C10H8O6, charge -2, SMILES C=C(O[C@@H]1C=C(C(=O)[O-])C=C[C@H]1O)C(=O)[O-]
- futalosine (MNXM3596; chebi:58863), C19H17N4O7, charge -1, SMILES O=C([O-])C1=CC=CC(C(=O)CC[C@H]2O[C@@H](N3C=NC4=C3N=CNC4=O)[C@H](O)[C@@H]2O)=C1
EC numbers: 4.1.99.-

The same reaction in each source database:
- ModelSEED rxn15753 (R08586): Chorismate = Futalosine
